Organism: Thermococcus kodakarensis (strain ATCC BAA-918 / JCM 12380 / KOD1) (Pyrococcus kodakaraensis (strain KOD1))

Sub-pathway: S-adenosylmethioninamine from S-adenosyl-L-methionine
Step 1 of 1: S-adenosylmethionine decarboxylase proenzyme, gene speH (TK1592), UniProt Q5JDS7, EC 4.1.1.50
  S-adenosyl-L-methionine + H(+) = S-adenosyl 3-(methylsulfanyl)propylamine + CO2 [RHEA:15981]
  Cofactors: pyruvate
  Function: Catalyzes the decarboxylation of S-adenosylmethionine to S-adenosylmethioninamine (dcAdoMet), the propylamine donor required for the synthesis of the polyamines spermine and spermidine from the diamine putrescine.
  Evidence for the pathway: by sequence model

Pathway: S-adenosylmethioninamine biosynthesis (amine and polyamine biosynthesis) in Thermococcus kodakarensis (strain ATCC BAA-918 / JCM 12380 / KOD1) (Pyrococcus kodakaraensis (strain KOD1)).
